MNXR191452: trans-hexacos-2-enoyl-[acp] reductase

Reaction: Cerotoyl-ACPs (MNXM10911) + NAD(+) (MNXM8) = NADH (MNXM10) + Trans-D2-hexacos-2-enoyl-ACPs (MNXM13130) + H(+) (MNXM1)
Mass and charge balanced.
EC numbers: 2.3.1.-

The same reaction in each source database:
- ModelSEED rxn20833 (trans-hexacos-2-enoyl-[acp] reductase; RXN-10062.c): NADH + H+ + Trans-D2-hexacos-2-enoyl-ACPs = NAD + Cerotoyl-ACPs
